Ortholog: photosystem I subunit X
KEGG ortholog K02698
Symbol: psaK

Pathways:
Photosynthesis (map00195)
Metabolic pathways (map01100)

Functional classification:
KEGG Orthology (KO) > Brite Hierarchies > Protein families: metabolism > Photosynthesis proteins
Photosynthesis proteins > Photosystem and electron transport system > Photosystem I (P700 chlorophyll a) [OT] > Other common subunits

Genes in model organisms:
Arabidopsis thaliana (thale cress): PSAK
Oryza sativa japonica (Japanese rice): 4342404
Synechocystis sp. PCC 6803: psaK

References:
Nakamoto H and Hasegawa M. Targeted inactivation of the gene psaK encoding a subunit of photosystem I from the cyanobacterium Synechocystis sp. PCC 6803. Plant Cell Physiol 40:9-16 (1999) doi:10.1093/oxfordjournals.pcp.a029479
Naithani S et al. Targeted inactivation of the psaK1, psaK2 and psaM genes encoding subunits of Photosystem I in the cyanobacterium Synechocystis sp. PCC 6803. Photosynth Res 63:225-36 (2000) doi:10.1023/A:1006463932538
